A pathway curated in 195 organisms.

- Inactive sesquithujene synthase B, 1 protein
- Tau-cadinol synthase (EC 4.2.3.173), 1 protein: (2E,6E)-farnesyl diphosphate + H2O = tau-cadinol + diphosphate
- Alpha-copaene synthase (EC 4.2.3.133, 4.2.3.77, 4.2.3.57, 4.2.3.-), 1 protein: (2E,6E)-farnesyl diphosphate = alpha-copaene + diphosphate; (2E,6E)-farnesyl diphosphate = (+)-germacrene D + diphosphate; (2E,6E)-farnesyl diphosphate = (-)-(E)-beta-caryophyllene + diphosphate; (2E,6E)-farnesyl diphosphate = delta-cadinene + diphosphate
- Short chain aldehyde dehydrogenase 1 (EC 1.1.1.1, 1.1.1.-), 1 protein: 4,5,8-trihydroxycasbene + 2 NAD(+) = jolkinol C + 2 NADH + 2 H(+); a secondary alcohol + NAD(+) = a ketone + NADH + H(+); a primary alcohol + NAD(+) = an aldehyde + NADH + H(+)
- Cytochrome P450 71D445 (EC 1.14.14.-), 1 protein: (-)-casbene + reduced [NADPH--hemoprotein reductase] + O2 = 8-hydroxycasbene + oxidized [NADPH--hemoprotein reductase] + H2O + H(+); 4-hydroxycasbene + reduced [NADPH--hemoprotein reductase] + O2 = 4,8-dihydroxycasbene + oxidized [NADPH--hemoprotein reductase] + H2O + H(+); 4,8-dihydroxycasbene + reduced [NADPH--hemoprotein reductase] + O2 = 4,5,8-trihydroxycasbene + oxidized [NADPH--hemoprotein reductase] + H2O + H(+)
- Cytochrome P450 726A27 (EC 1.14.14.-), 1 protein: (-)-casbene + reduced [NADPH--hemoprotein reductase] + O2 = 4-hydroxycasbene + oxidized [NADPH--hemoprotein reductase] + H2O + H(+); 8-hydroxycasbene + reduced [NADPH--hemoprotein reductase] + O2 = 4,8-dihydroxycasbene + oxidized [NADPH--hemoprotein reductase] + H2O + H(+); 4,8-dihydroxycasbene + reduced [NADPH--hemoprotein reductase] + O2 = 4,5,8-trihydroxycasbene + oxidized [NADPH--hemoprotein reductase] + H2O + H(+)
- Conidiogenone synthase PchP450 (EC 1.-.-.-), 1 protein
- (+)-gamma-cadinene synthase (EC 4.2.3.13, 4.2.3.92), 1 protein: (2E,6E)-farnesyl diphosphate = (+)-gamma-cadinene + diphosphate; (2E,6E)-farnesyl diphosphate = (1S,8aR)-delta-cadinene + diphosphate
- Alpha-farnesene synthase (EC 4.2.3.46), 1 protein: (2E,6E)-farnesyl diphosphate = (3E,6E)-alpha-farnesene + diphosphate
- (1S)-1,7-diacetoxy-luvungin A aldo-keto reductase (EC 1.1.1.-), 1 protein: (1S)-1,7-diacetoxy-luvungin A + AH2 + H2O = (1R,2R,3S,8R,10R,11R,15S,16S)-3-(acetyloxy)-15-[(4R)-4-[(2S)-3,3-dimethyloxiran-2-yl]-1,4-dihydroxybutan-2-yl]-2,7,7,11,16-pentamethyl-5-oxo-6-oxatetracyclo[9.7.0.0(2,8).0(12,16)]octadec-12-en-10-yl acetate + acetate + A + H(+)
- Luvungin A synthase CYP716AC1 (EC 1.14.14.-), 1 protein: (21S)-21-acetoxyl-apo-melianone + reduced [NADPH--hemoprotein reductase] + O2 = luvungin A + oxidized [NADPH--hemoprotein reductase] + H2O + H(+)
- Cytochrome P450 family 716 subfamily AD polypeptide 2 (EC 1.14.14.-), 1 protein: (1R,2R,3S,8R,10R,11R,15S,16S)-3-(acetyloxy)-15-[(4R)-4-[(2S)-3,3-dimethyloxiran-2-yl]-1,4-dihydroxybutan-2-yl]-2,7,7,11,16-pentamethyl-5-oxo-6-oxatetracyclo[9.7.0.0(2,8).0(12,16)]octadec-12-en-10-yl acetate + reduced [NADPH--hemoprotein reductase] + O2 = (1R,2R,3S,8R,10R,11R,15S,16S)-3-(acetyloxy)-15-(1-hydroxy-4-oxobutan-2-yl)-2,7,7,11,16-pentamethyl-5-oxo-6-oxatetracyclo[9.7.0.0(2,8).0(12,16)]octadec-12-en-10-yl acetate + 2-methylpropanoate + oxidized [NADPH--hemoprotein reductase] + H2O + 2 H(+)
- Melianol synthase CYP71BQ4 (EC 1.14.14.-), 1 protein: dihydroniloticin + 2 reduced [NADPH--hemoprotein reductase] + 2 O2 = melianol + 2 oxidized [NADPH--hemoprotein reductase] + 3 H2O + 2 H(+)
- Dihydroniloticin synthase CYP71CD1 (EC 1.14.14.-), 1 protein: tirucalla-7,24-dien-3beta-ol + 2 reduced [NADPH--hemoprotein reductase] + 2 O2 = dihydroniloticin + 2 oxidized [NADPH--hemoprotein reductase] + 2 H2O + 2 H(+)
- (1S)-1-hydroxy-luvungin A synthase CYP88A37 (EC 1.14.14.-), 1 protein: luvungin A + reduced [NADPH--hemoprotein reductase] + O2 = (1S)-1-hydroxy-luvungin A + oxidized [NADPH--hemoprotein reductase] + H2O + H(+)
- 7,8-epoxymelianol synthase CYP88A51 (EC 1.14.14.-), 1 protein: melianol + reduced [NADPH--hemoprotein reductase] + O2 = 7,8-epoxymelianol + oxidized [NADPH--hemoprotein reductase] + H2O + H(+)
- Limonoid 1-O-acetyltransferse (EC 2.1.1.-), 1 protein: (1S)-1-hydroxy-luvungin A + acetyl-CoA = (1S)-1-acetoxy-luvungin A + CoA
- Limonoid 7-O-acetyltransferse (EC 2.1.1.-), 1 protein: (1S)-1-acetoxy-luvungin A + acetyl-CoA = (1S)-1,7-diacetoxy-luvungin A + CoA
- Kihadalactone A synthase LFS (EC 1.14.11.-), 1 protein: (1R,2R,3S,8R,10R,11R,15S,16S)-3-(acetyloxy)-15-(1-hydroxy-4-oxobutan-2-yl)-2,7,7,11,16-pentamethyl-5-oxo-6-oxatetracyclo[9.7.0.0(2,8).0(12,16)]octadec-12-en-10-yl acetate + 2-oxoglutarate + O2 = kihadalactone A + succinate + CO2 + 2 H2O
- Protoglabretal synthase MOI1 (EC 5.3.3.-), 1 protein: 7,8-epoxymelianol = protoglabretal
- Beta-amyrin synthase OSC2 (EC 5.4.99.39), 1 protein: (S)-2,3-epoxysqualene = beta-amyrin
- Terpene synthase 1 (EC 4.2.3.73), 1 protein: (2E,6E)-farnesyl diphosphate = (+)-valencene + diphosphate
- 7-acetyl-epi-neemfruitin B aldo-keto reductase (EC 1.1.1.-), 1 protein: 7-acetyl-epi-neemfruitin B + AH2 + H2O = (1S,3bR,4R,5aR,9aR,9bR,11aS)-1-[(4R)-5-[(2S)-3,3-dimethyloxiran-2-yl]-1,4-dihydroxybutan-2-yl]-3b,6,6,9a,11a-pentamethyl-7-oxo-1H,2H,3bH,4H,5H,5aH,6H,7H,9aH,9bH,10H,11H,11aH-cyclopenta[a]phenanthren-4-yl acetate + acetate + A + H(+)
- Cytochrome P450 family 716 subfamily AD polypeptide 4 (EC 1.14.14.-), 1 protein: (1S,3bR,4R,5aR,9aR,9bR,11aS)-1-[(4R)-5-[(2S)-3,3-dimethyloxiran-2-yl]-1,4-dihydroxybutan-2-yl]-3b,6,6,9a,11a-pentamethyl-7-oxo-1H,2H,3bH,4H,5H,5aH,6H,7H,9aH,9bH,10H,11H,11aH-cyclopenta[a]phenanthren-4-yl acetate + reduced [NADPH--hemoprotein reductase] + O2 = (1S,3bR,4R,5aR,9aR,9bR,11aS)-1-(1-hydroxy-4-oxobutan-2-yl)-3b,6,6,9a,11a-pentamethyl-7-oxo-1H,2H,3bH,4H,5H,5aH,6H,7H,9aH,9bH,10H,11H,11aH-cyclopenta[a]phenanthren-4-yl acetate + 2-methylpropanoate + oxidized [NADPH--hemoprotein reductase] + H2O + 2 H(+)
- 7,8-epoxymelianol synthase CYP88A108 (EC 1.14.14.-), 1 protein: melianol + reduced [NADPH--hemoprotein reductase] + O2 = 7,8-epoxymelianol + oxidized [NADPH--hemoprotein reductase] + H2O + H(+)
- (21S)-21-acetyl-1-hydroxy-apo-melianone synthase CYP88A164 (EC 1.14.14.-), 1 protein: (21S)-21-acetoxyl-apo-melianone + reduced [NADPH--hemoprotein reductase] + O2 = (21S)-21-acetyl-1-hydroxy-apo-melianone + oxidized [NADPH--hemoprotein reductase] + H2O + H(+)
- Epi-neemfruitin B synthase L1AT (EC 2.1.1.-), 1 protein: (21S)-21-acetyl-1-hydroxy-apo-melianone + acetyl-CoA = epi-neemfruitin B + acetate + CoA + H(+)
- Epi-neemfruitin B 7-O-acetyltransferse L7AT (EC 2.1.1.-), 1 protein: epi-neemfruitin B + acetyl-CoA = 7-acetyl-epi-neemfruitin B + CoA
- Azadirone synthase LFS (EC 1.14.11.-), 1 protein: (1S,3bR,4R,5aR,9aR,9bR,11aS)-1-(1-hydroxy-4-oxobutan-2-yl)-3b,6,6,9a,11a-pentamethyl-7-oxo-1H,2H,3bH,4H,5H,5aH,6H,7H,9aH,9bH,10H,11H,11aH-cyclopenta[a]phenanthren-4-yl acetate + 2-oxoglutarate + O2 = azadirone + succinate + CO2 + 2 H2O
- Astellifadiene synthase (EC 4.2.3.-, 2.5.1.29, 2.5.1.81), 1 protein: isopentenyl diphosphate + (2E,6E)-farnesyl diphosphate = (2E,6E,10E)-geranylgeranyl diphosphate + diphosphate; isopentenyl diphosphate + (2E,6E,10E)-geranylgeranyl diphosphate = (2E,6E,10E,14E)-geranylfarnesyl diphosphate + diphosphate; (2E,6E,10E,14E)-geranylfarnesyl diphosphate = astellifadiene + diphosphate
- Quiannulatene synthase (EC 4.2.3.-, 2.5.1.29), 1 protein: isopentenyl diphosphate + (2E,6E)-farnesyl diphosphate = (2E,6E,10E)-geranylgeranyl diphosphate + diphosphate; (2E,6E,10E,14E)-geranylfarnesyl diphosphate = quiannulatene + diphosphate
- Variediene synthase (EC 4.2.3.218, 4.2.3.219, 2.5.1.29, 2.5.1.81), 1 protein: isopentenyl diphosphate + (2E,6E)-farnesyl diphosphate = (2E,6E,10E)-geranylgeranyl diphosphate + diphosphate; isopentenyl diphosphate + (2E,6E,10E)-geranylgeranyl diphosphate = (2E,6E,10E,14E)-geranylfarnesyl diphosphate + diphosphate; (2E,6E,10E)-geranylgeranyl diphosphate = variediene + diphosphate; (2E,6E,10E,14E)-geranylfarnesyl diphosphate = (R,2E)-alpha-cericerene + diphosphate
- Quiannulatic acid synthase (EC 1.-.-.-), 1 protein: quiannulatene + 3 reduced [NADPH--hemoprotein reductase] + 3 O2 = quiannulatate + 3 oxidized [NADPH--hemoprotein reductase] + 4 H2O + 4 H(+)
- Stellatic acid synthase (EC 1.-.-.-), 1 protein: stellata-2,6,19-triene + 3 reduced [NADPH--hemoprotein reductase] + 3 O2 = stellatate + 3 oxidized [NADPH--hemoprotein reductase] + 4 H2O + 4 H(+)
- Stellatatriene synthase (EC 2.5.1.-, 4.2.3.178), 1 protein: 4 isopentenyl diphosphate + dimethylallyl diphosphate = (2E,6E,10E,14E)-geranylfarnesyl diphosphate + 4 diphosphate; (2E,6E,10E,14E)-geranylfarnesyl diphosphate = stellata-2,6,19-triene + diphosphate
- Dioxygenase andA (EC 1.14.11.-), 1 protein
- Terpene cyclase andB (EC 4.2.3.-), 1 protein
- Short chain dehydrogenase andC (EC 1.1.1.-), 1 protein
- Polyprenyl transferase andD (EC 2.5.1.-), 1 protein
- FAD-dependent monooxygenase andE (EC 1.-.-.-), 1 protein
- Dioxygenase andF (EC 1.14.11.-), 1 protein
- O-acetyltransferase andG (EC 2.3.1.-), 1 protein
- Oxidoreductase andH (EC 1.-.-.-), 1 protein
- Short chain dehydrogenase andI (EC 1.1.1.-), 1 protein
- FAD-binding monooxygenase andJ (EC 1.14.13.-), 1 protein
- Cytochrome P450 monooxygenase andK (EC 1.-.-.-), 1 protein
- Anditomin synthesis protein L, 1 protein
- Non-reducing polyketide synthase andM (EC 2.3.1.-), 1 protein: 3 malonyl-CoA + acetyl-CoA + 2 S-adenosyl-L-methionine = 3,5-dimethylorsellinate + 2 S-adenosyl-L-homocysteine + 3 CO2 + 4 CoA
- Cytochrome P450 monooxygenase oblE (EC 1.-.-.-), 1 protein
- Aspergilol synthase AuAP450 (EC 1.-.-.-), 1 protein
- Aspergildiene synthase (EC 4.2.3.-, 2.5.1.29, 2.5.1.81), 1 protein: isopentenyl diphosphate + (2E,6E)-farnesyl diphosphate = (2E,6E,10E)-geranylgeranyl diphosphate + diphosphate; isopentenyl diphosphate + (2E,6E,10E)-geranylgeranyl diphosphate = (2E,6E,10E,14E)-geranylfarnesyl diphosphate + diphosphate
- Acetyltransferase AOL_s00215g273 (EC 2.3.1.-), 1 protein
- Short chain dehydrogenase AOL_s00215g274 (EC 1.1.1.-), 1 protein
- Polyprenyl transferase AOL_s00215g276 (EC 2.5.1.-), 1 protein
- Oxidoreductase AOL_s00215g277 (EC 1.-.-.-), 1 protein
- Cytochrome P450 monooxygenase AOL_s00215g278 (EC 1.-.-.-), 1 protein
- FAD-dependent monooxygenase AOL_s00215g279 (EC 1.-.-.-), 1 protein
- Cytochrome P450 monooxygenase AOL_s00215g280 (EC 1.-.-.-), 1 protein
- 6-methylsalicylic acid decarboxylase (EC 4.1.1.52), 1 protein: 6-methylsalicylate + H(+) = 3-methylphenol + CO2
- Cytochrome P450 monooxygenase AOL_s00215g282 (EC 1.-.-.-), 1 protein
- 6-methylsalicylic acid synthase AOL_s00215g283 (EC 2.3.1.165), 1 protein: 3 malonyl-CoA + acetyl-CoA + NADPH + 3 H(+) = 6-methylsalicylate + 3 CO2 + NADP(+) + 4 CoA + H2O
- Prenyltransferase ascA (EC 2.5.1.-), 1 protein: orsellinate + (2E,6E)-farnesyl diphosphate = ilicicolinate B + diphosphate
- Non-canonical non-ribosomal peptide synthetase ascB (EC 2.3.1.-), 1 protein: ilicicolinate B + AH2 + ATP = ilicicolin B + A + AMP + diphosphate
- Non-reducing polyketide synthase ascC (EC 2.3.1.-), 1 protein: 3 malonyl-CoA + acetyl-CoA + 2 H(+) = orsellinate + 3 CO2 + 4 CoA
- Flavin-dependent halogenase ascD (EC 1.14.99.-), 1 protein: ilicicolin B + FADH2 + chloride + O2 = ilicicolin A + FAD + 2 H2O + H(+)
- Bifunctional cytochrome P450/NADPH--P450 reductase ascE (EC 1.14.14.-), 1 protein: ilicicolin A + NADPH + O2 + H(+) = ilicicolin A epoxide + NADP(+) + H2O
- Terpene cyclase ascF (EC 5.4.99.-), 1 protein: ilicicolin A epoxide = ilicicolin C
- Cytochrome P450 monooxygenase ascG (EC 1.14.14.-), 1 protein: ilicicolin C + NADPH + O2 + H(+) = ascochlorin + NADP(+) + 2 H2O
- Cytochrome P450 monooxygenase ascH (EC 1.14.14.-), 1 protein: ilicicolin A epoxide + NADPH + O2 + H(+) = 16-hydroxy-ilicicolin A epoxide + NADP(+) + H2O
- Terpene cyclase ascI (EC 5.4.99.-), 1 protein: 16-hydroxy-ilicicolin A epoxide = ascofuranol
- Short-chain dehydrogenase/reductase ascJ (EC 1.1.99.-), 1 protein: ascofuranol + A = ascofuranone + AH2
- Salicylate hydroxylase asL1 (EC 1.-.-.-), 1 protein
- 2-oxoglutarate-dependent dioxygenase asL3 (EC 1.14.-.-), 1 protein
- FAD-dependent monooxygenase asL4 (EC 1.14.13.-), 1 protein
- FAD-dependent monooxygenase asL6 (EC 1.14.13.-), 1 protein
- Cytochrome P450 monooxygenase asR2 (EC 1.-.-.-), 1 protein
- Putative hetero-Diels-Alderase asR5 (EC 5.5.-.-), 1 protein
- Alpha-humulene synthase asR6 (EC 4.2.3.104), 1 protein: (2E,6E)-farnesyl diphosphate = alpha-humulene + diphosphate
- Nonribosomal peptide synthetase astA (EC 6.3.2.-), 1 protein: 7beta,14,16-trihydroxyconfertifolin + benzoate + H(+) = dideacetyl astellolide A + H2O; 7beta,14,16-trihydroxyconfertifolin + 4-hydroxybenzoate + H(+) = dideacetyl astellolide B + H2O
- Sesquiterpene cyclase astC (EC 4.2.3.-), 1 protein: (2E,6E)-farnesyl diphosphate = (S,S)-drim-8-en-11-yl diphosphate
- Cytochrome P450 monooxygenase astD (EC 1.-.-.-), 1 protein
- Short chain dehydrogenase/reductase astE (EC 1.1.-.-), 1 protein
- Cytochrome P450 monooxygenase astF (EC 1.-.-.-), 1 protein
- O-acetyltransferase astG (EC 2.3.1.-), 1 protein: dideacetyl astellolide A + acetyl-CoA = 14-deacetyl astellolide A + CoA; dideacetyl astellolide B + acetyl-CoA = 14-deacetyl astellolide B + CoA
- Sesquiterpene phosphatase astI (EC 3.1.3.-), 1 protein: (S,S)-drim-8-en-11-yl diphosphate + H2O = (S,S)-drim-8-en-11-yl phosphate + phosphate + H(+)
- Cytochrome P450 monooxygenase astJ (EC 1.-.-.-), 1 protein
- Sesquiterpene phosphatase astK (EC 3.1.3.-), 1 protein: (S,S)-drim-8-en-11-yl phosphate + H2O = (S,S)-drim-8-en-11-ol + phosphate
- Ophiobolin family sesterterpenoid biosynthesis cluster acetyltransferase ATEG_03569 (EC 2.3.1.-), 1 protein
- Terpene cyclase astA (EC 4.2.3.-), 1 protein: (2E,6E)-farnesyl diphosphate = (-)-dauca-4(11),8-diene + diphosphate
- Cytochrome P450 monooxygenase astC (EC 1.-.-.-), 1 protein: (8R,9S)-8,9-epoxydauca-4(11)ene-8-oate + reduced [NADPH--hemoprotein reductase] + O2 = aspterrate + oxidized [NADPH--hemoprotein reductase] + H2O + H(+)
- Terpene cyclase trt1 (EC 4.2.3.-), 1 protein
- Isomerase trt14 (EC 5.-.-.-), 1 protein
- Polyprenyl transferase trt2 (EC 2.5.1.-), 1 protein: 3,5-dimethylorsellinate + (2E,6E)-farnesyl diphosphate = (3R)-3-farnesyl-6-hydroxy-2,3,5-trimethyl-4-oxocyclohexa-1,5-diene-1-carboxylate + diphosphate + H(+)
- FAD-binding monooxygenase trt3 (EC 1.14.13.-), 1 protein
- Non-reducing polyketide synthase trt4 (EC 2.3.1.-), 1 protein: 3 malonyl-CoA + acetyl-CoA + 2 S-adenosyl-L-methionine = 3,5-dimethylorsellinate + 2 S-adenosyl-L-homocysteine + 3 CO2 + 4 CoA
- Methyltransferase trt5 (EC 2.1.3.-), 1 protein
- Cytochrome P450 monooxygenase trt6 (EC 1.-.-.-), 1 protein
- Dioxygenase trt7 (EC 1.14.11.-), 1 protein
- FAD-dependent monooxygenase trt8 (EC 1.-.-.-), 1 protein
- Short chain dehydrogenase trt9 (EC 1.1.1.-), 1 protein
- Cytochrome P450 monooxygenase astA (EC 1.-.-.-), 1 protein: asperterpenoid A + reduced [NADPH--hemoprotein reductase] + O2 = asperterpenoid C + oxidized [NADPH--hemoprotein reductase] + H2O + H(+)
- Bifunctional sesterterpene synthase astC (EC 4.2.3.-), 1 protein: (2E,6E,10E,14E)-geranylfarnesyl diphosphate = preasperterpenoid A + diphosphate
- Beta-cubebene synthase (EC 4.2.3.128), 1 protein: (2E,6E)-farnesyl diphosphate = beta-cubebene + diphosphate
- Alpha-terpineol synthase, chloroplastic (EC 4.2.3.111, 4.2.3.112), 1 protein: (2E)-geranyl diphosphate + H2O = (S)-alpha-terpineol + diphosphate; (2E)-geranyl diphosphate + H2O = (R)-alpha-terpineol + diphosphate
- (-)-alpha-terpineol synthase (EC 4.2.3.111), 1 protein: (2E)-geranyl diphosphate + H2O = (S)-alpha-terpineol + diphosphate
- (-)-germacrene D synthase (EC 4.2.3.22, 4.2.3.75), 1 protein: (2E,6E)-farnesyl diphosphate + H2O = (1E,4S,5E,7R)-germacra-1(10),5-dien-11-ol + diphosphate; (2E,6E)-farnesyl diphosphate = (-)-germacrene D + diphosphate
- Valencene synthase (EC 4.2.3.73, 4.2.3.86), 1 protein: (2E,6E)-farnesyl diphosphate = (+)-valencene + diphosphate; (2E,6E)-farnesyl diphosphate = (-)-7-epi-alpha-selinene + diphosphate
- FAD-dependent monooxygenase atnA (EC 1.-.-.-), 1 protein
- Short-chain dehydrogenase/reductase atnB (EC 1.1.1.-), 1 protein
- Acetyltransferase atnC (EC 2.3.1.-), 1 protein
- Polyprenyl transferase atnF (EC 2.5.1.-), 1 protein
- Non-reducing polyketide synthase atnG (EC 2.3.1.-), 1 protein
- Highly reducing polyketide synthase atnH (EC 2.3.1.-), 1 protein
- Terpene cyclase/mutase atnI (EC 5.4.99.-), 1 protein
- FAD-dependent monooxygenase atnJ (EC 1.-.-.-), 1 protein
- FAD-dependent monooxygenase atnK (EC 1.-.-.-), 1 protein
- NAD(P)H-dependent FMN reductase atnL (EC 1.5.1.39), 1 protein: FMNH2 + NADP(+) = FMN + NADPH + 2 H(+); FMNH2 + NAD(+) = FMN + NADH + 2 H(+)
- Cytochrome P450 monooxygenase atnM (EC 1.-.-.-), 1 protein
- Non-reducing polyketide synthase atr1 (EC 2.3.1.-), 1 protein: 6 malonyl-CoA + 2 acetyl-CoA + 2 S-adenosyl-L-methionine + 3 H(+) = 4-O-demethylbarbatate + 2 S-adenosyl-L-homocysteine + 6 CO2 + 8 CoA + H2O
- Cytochrome P450 monooxygenase atr2 (EC 1.-.-.-), 1 protein: 4-O-demethylbarbatate + reduced [NADPH--hemoprotein reductase] + O2 = proatranorin II + oxidized [NADPH--hemoprotein reductase] + H2O + H(+); proatranorin II + reduced [NADPH--hemoprotein reductase] + O2 = proatranorin III + oxidized [NADPH--hemoprotein reductase] + 2 H2O + H(+); proatranorin I + reduced [NADPH--hemoprotein reductase] + O2 = proatranorin IV + oxidized [NADPH--hemoprotein reductase] + H2O + H(+); proatranorin IV + reduced [NADPH--hemoprotein reductase] + O2 = atranorin + oxidized [NADPH--hemoprotein reductase] + 2 H2O + H(+)
- O-methyltransferase atr3 (EC 2.1.3.-), 1 protein: 4-O-demethylbarbatate + S-adenosyl-L-methionine = proatranorin I + S-adenosyl-L-homocysteine
- Ophiobolin F synthase (EC 4.2.3.145, 2.5.1.29, 2.5.1.81), 1 protein: isopentenyl diphosphate + (2E,6E)-farnesyl diphosphate = (2E,6E,10E)-geranylgeranyl diphosphate + diphosphate; isopentenyl diphosphate + (2E,6E,10E)-geranylgeranyl diphosphate = (2E,6E,10E,14E)-geranylfarnesyl diphosphate + diphosphate; (2E,6E,10E,14E)-geranylfarnesyl diphosphate + H2O = ophiobolin F + diphosphate
- Austinoid biosynthesis cluster protein F, 1 protein
- Austinoid biosynthesis cluster protein H, 1 protein
- Austinoid biosynthesis cluster protein J, 1 protein
- Iron/alpha-ketoglutarate-dependent dioxygenase ausO (EC 1.14.-.-), 1 protein
- Austinoid biosynthesis cluster protein S, 1 protein
- Short chain dehydrogenase ausT (EC 1.1.1.-), 1 protein
- Highly reducing polyketide synthase ausV (EC 2.3.1.-), 1 protein
- Austinoid biosynthesis cluster protein W, 1 protein
- Low-reducing polyketide synthase drtA (EC 2.3.1.-), 1 protein
- Drimenol cyclase drtB (EC 4.2.3.194), 1 protein: (2E,6E)-farnesyl diphosphate + H2O = (5S,9S,10S)-drim-7-en-11-ol + diphosphate
- FAD-dependent monooxygenase drtC (EC 1.-.-.-), 1 protein
- Cytochrome P450 monooxygenase drtD (EC 1.-.-.-), 1 protein
- Acyltransferase drtE (EC 2.3.-.-), 1 protein
- Short-chain dehydrogenase/reductase drtF (EC 1.1.1.-), 1 protein
- Geranylgeranyl pyrophosphate synthase AN1592 (EC 2.5.1.-, 2.5.1.1, 2.5.1.29, 2.5.1.10), 1 protein: isopentenyl diphosphate + dimethylallyl diphosphate = (2E)-geranyl diphosphate + diphosphate; isopentenyl diphosphate + (2E)-geranyl diphosphate = (2E,6E)-farnesyl diphosphate + diphosphate; isopentenyl diphosphate + (2E,6E)-farnesyl diphosphate = (2E,6E,10E)-geranylgeranyl diphosphate + diphosphate
- Glutathione S-transferase AN1595 (EC 2.5.1.-), 1 protein
- Oxidoreductase AN1596 (EC 1.-.-.-), 1 protein
- Oxidoreductase AN1597 (EC 1.-.-.-), 1 protein
- Cytochrome P450 monooxygenase AN1598 (EC 1.-.-.-), 1 protein
- Pimaradiene synthase pbcA (EC 4.2.3.30, 5.5.1.13), 1 protein: (2E,6E,10E)-geranylgeranyl diphosphate = ent-copalyl diphosphate; ent-copalyl diphosphate = ent-pimara-8(14),15-diene + diphosphate
- Sesterbrasiliatriene synthase PbSS (EC 4.2.3.-, 2.5.1.29, 2.5.1.81), 1 protein: isopentenyl diphosphate + (2E,6E)-farnesyl diphosphate = (2E,6E,10E)-geranylgeranyl diphosphate + diphosphate; isopentenyl diphosphate + (2E,6E,10E)-geranylgeranyl diphosphate = (2E,6E,10E,14E)-geranylfarnesyl diphosphate + diphosphate
- Terpene cyclase pbrA (EC 4.2.3.-), 1 protein
- Cytochrome P450 monooxygenase pbrB (EC 1.-.-.-), 1 protein
- Cytochrome P450 monooxygenase pbrC (EC 1.-.-.-), 1 protein
- Multifunctional dioxygenase prhA (EC 1.14.11.-), 1 protein: preaustinoid A1 + 2-oxoglutarate + O2 = berkeleyone B + succinate + CO2 + H2O; berkeleyone B + 2-oxoglutarate + O2 = berkeleydione + succinate + CO2 + H2O; preaustinoid A + 2 2-oxoglutarate + 2 O2 = berkeleytrione + 2 succinate + 2 CO2 + H2O
- Cytochrome P450 monooxygenase prhB (EC 1.-.-.-), 1 protein
- Isomerase prhC (EC 5.-.-.-), 1 protein
- Cytochrome P450 monooxygenase prhD (EC 1.-.-.-), 1 protein
- Polyprenyl transferase prhE (EC 2.5.1.-), 1 protein: 3,5-dimethylorsellinate + (2E,6E)-farnesyl diphosphate = (3R)-3-farnesyl-6-hydroxy-2,3,5-trimethyl-4-oxocyclohexa-1,5-diene-1-carboxylate + diphosphate + H(+)
- FAD-dependent monooxygenase prhF (EC 1.-.-.-), 1 protein
- Terpene cyclase prhH (EC 4.2.3.-), 1 protein
- Short chain dehydrogenase prhI (EC 1.1.1.-), 1 protein: protoaustinoid A + A = protoaustinoid B + AH2
- FAD-binding monooxygenase prhJ (EC 1.14.13.-), 1 protein: protoaustinoid B + AH2 + O2 = preaustinoid A + A + H2O
- FAD-binding monooxygenase prhK (EC 1.14.13.-), 1 protein: preaustinoid A + AH2 + O2 = preaustinoid A1 + A + H2O
- Non-reducing polyketide synthase prhL (EC 2.3.1.-), 1 protein: 3 malonyl-CoA + acetyl-CoA + 2 S-adenosyl-L-methionine = 3,5-dimethylorsellinate + 2 S-adenosyl-L-homocysteine + 3 CO2 + 4 CoA
- Methyltransferase prhM (EC 2.1.3.-), 1 protein
- Cytochrome P450 monooxygenase prhN (EC 1.-.-.-), 1 protein
- Gamma-cadinene synthase (EC 4.2.3.92), 1 protein: (2E,6E)-farnesyl diphosphate = (+)-gamma-cadinene + diphosphate
- (-)-endo-fenchol synthase, chloroplastic (EC 4.2.3.10), 1 protein: (2E)-geranyl diphosphate + H2O = (1S,2S,4R)-endo-fenchol + diphosphate
- Germacrene-D synthase (EC 4.2.3.75), 1 protein: (2E,6E)-farnesyl diphosphate = (-)-germacrene D + diphosphate
- Beta-myrcene synthase, chloroplastic (EC 4.2.3.15), 1 protein: (2E)-geranyl diphosphate = beta-myrcene + diphosphate
- Selinene synthase (EC 4.2.3.198), 1 protein: (2E,6E)-farnesyl diphosphate = (+)-beta-selinene + diphosphate; (2E,6E)-farnesyl diphosphate = alpha-selinene + diphosphate
- Terpinolene synthase, chloroplastic (EC 4.2.3.113), 1 protein: (2E)-geranyl diphosphate = terpinolene + diphosphate
- Alpha-zingiberene synthase (EC 4.2.3.65), 1 protein: (2E,6E)-farnesyl diphosphate = alpha-zingiberene + diphosphate
- BAHD acyltransferase 1 (EC 2.3.1.-), 1 protein: 3-O-{beta-D-Xyl-(1->3)-[beta-D-Gal-(1->2)]-beta-D-GlcA}-quillaic acid {beta-D-Xyl-(1->3)-beta-D-Xyl-(1->4)-alpha-L-Rha-(1->2)-[beta-D-Qui-(1->4)]-beta-D-Fuc} ester + acetyl-CoA = saponarioside B + CoA
- Quillaic acid 3-O-glycosyltransferase CSL1 (EC 2.4.1.-), 1 protein: quillate + UDP-alpha-D-glucuronate = 3-O-(beta-D-glucuronosyl)-quillate + UDP + H(+)
- Beta-amyrin 28-monooxygenase CYP716A378 (EC 1.14.14.126), 1 protein: beta-amyrin + 3 reduced [NADPH--hemoprotein reductase] + 3 O2 = oleanolate + 3 oxidized [NADPH--hemoprotein reductase] + 4 H2O + 4 H(+)
- Beta-amyrin 28-monooxygenase CYP716A379 (EC 1.14.14.126, 1.14.14.-), 1 protein: beta-amyrin + 3 reduced [NADPH--hemoprotein reductase] + 3 O2 = oleanolate + 3 oxidized [NADPH--hemoprotein reductase] + 4 H2O + 4 H(+); oleanolate + reduced [NADPH--hemoprotein reductase] + O2 = echinocystate + oxidized [NADPH--hemoprotein reductase] + H2O + H(+)
- Echinocystic acid 23-monooxygenase (EC 1.14.14.-), 1 protein: echinocystate + 2 reduced [NADPH--hemoprotein reductase] + 2 O2 = quillate + 2 oxidized [NADPH--hemoprotein reductase] + 3 H2O + 2 H(+)
- Glycosyl hydrolase-like protein 1 (EC 2.4.1.-), 1 protein
- Short-chain dehydrogenase/reductase 1 (EC 1.1.1.-), 1 protein: 3-O-{beta-D-Xyl-(1->3)-[beta-D-Gal-(1->2)]-beta-D-GlcA}-quillaic acid 4-dehydro-6-deoxy-beta-D-Glc ester + NADPH + H(+) = 3-O-{beta-D-Xyl-(1->3)-[beta-D-Gal-(1->2)]-beta-D-GlcA}-quillaic acid beta-D-Fuc ester + NADP(+)
- UDP-glucosyl transferase 73CC6 (EC 2.4.1.-), 1 protein: 3-O-[beta-D-galactosyl-(1->2)-beta-D-glucuronosyl]-quillate + UDP-alpha-D-xylose = 3-O-{beta-D-Xyl-(1->3)-[beta-D-Gal-(1->2)]-beta-D-GlcA}-quillate + UDP + H(+)
- UDP-glucosyl transferase 73DL1 (EC 2.4.1.-), 1 protein: 3-O-(beta-D-glucuronosyl)-quillate + UDP-alpha-D-galactose = 3-O-[beta-D-galactosyl-(1->2)-beta-D-glucuronosyl]-quillate + UDP + H(+)
- UDP-glucosyl transferase 73M2 (EC 2.4.2.-), 1 protein: 3-O-{beta-D-Xyl-(1->3)-[beta-D-Gal-(1->2)]-beta-D-GlcA}-quillaic acid beta-D-Xyl-(1->4)-alpha-L-Rha-(1->2)-beta-D-Fuc ester + UDP-alpha-D-xylose = 3-O-{beta-D-Xyl-(1->3)-[beta-D-Gal-(1->2)]-beta-D-GlcA}-quillaic acid beta-D-Xyl-(1->3)-beta-D-Xyl-(1->4)-alpha-L-Rha-(1->2)-beta-D-Fuc ester + UDP + H(+)
- UDP-glucosyl transferase 74CD1 (EC 2.4.1.-), 1 protein: 3-O-{beta-D-Xyl-(1->3)-[beta-D-Gal-(1->2)]-beta-D-GlcA}-quillate + UDP-4-dehydro-6-deoxy-alpha-D-glucose = 3-O-{beta-D-Xyl-(1->3)-[beta-D-Gal-(1->2)]-beta-D-GlcA}-quillaic acid 4-dehydro-6-deoxy-beta-D-Glc ester + UDP
- UDP-glucosyl transferase 79L3 (EC 2.4.2.-), 1 protein: 3-O-{beta-D-Xyl-(1->3)-[beta-D-Gal-(1->2)]-beta-D-GlcA}-quillaic acid alpha-L-Rha-(1->2)-beta-D-Fuc ester + UDP-alpha-D-xylose = 3-O-{beta-D-Xyl-(1->3)-[beta-D-Gal-(1->2)]-beta-D-GlcA}-quillaic acid beta-D-Xyl-(1->4)-alpha-L-Rha-(1->2)-beta-D-Fuc ester + UDP + H(+)
- UDP-glucosyl transferase 79T1 (EC 2.4.1.-), 1 protein: 3-O-{beta-D-Xyl-(1->3)-[beta-D-Gal-(1->2)]-beta-D-GlcA}-quillaic acid beta-D-Fuc ester + UDP-beta-L-rhamnose = 3-O-{beta-D-Xyl-(1->3)-[beta-D-Gal-(1->2)]-beta-D-GlcA}-quillaic acid alpha-L-Rha-(1->2)-beta-D-Fuc ester + UDP + H(+)
- Dammarenediol 12-hydroxylase (EC 1.14.14.120), 1 protein: dammarenediol-II + reduced [NADPH--hemoprotein reductase] + O2 = (20S)-protopanaxadiol + oxidized [NADPH--hemoprotein reductase] + H2O + H(+); (20S)-20-O-(beta-D-glucosyl)-3-hydroxydammarene + reduced [NADPH--hemoprotein reductase] + O2 = (20S)-ginsenoside C-K + oxidized [NADPH--hemoprotein reductase] + H2O + H(+)
- Beta-amyrin 28-monooxygenase (EC 1.14.14.126), 1 protein: beta-amyrin + 3 reduced [NADPH--hemoprotein reductase] + 3 O2 = oleanolate + 3 oxidized [NADPH--hemoprotein reductase] + 4 H2O + 4 H(+)
- Protopanaxadiol 6-hydroxylase (EC 1.14.14.121), 1 protein: (20S)-protopanaxadiol + reduced [NADPH--hemoprotein reductase] + O2 = (20S)-protopanaxatriol + oxidized [NADPH--hemoprotein reductase] + H2O + H(+)
- Dammarenediol II synthase (EC 4.2.1.125), 1 protein: dammarenediol-II = (S)-2,3-epoxysqualene + H2O
- Cycloartenol Synthase (EC 5.4.99.8), 1 protein: (S)-2,3-epoxysqualene = cycloartenol
- Beta-amyrin synthase 2 (EC 5.4.99.39), 1 protein: (S)-2,3-epoxysqualene = beta-amyrin
- UDP-glycosyltransferase 1 (EC 2.4.1.363), 1 protein: (20S)-protopanaxadiol + UDP-alpha-D-glucose = (20S)-ginsenoside C-K + UDP + H(+); (20S)-ginsenoside Rg3 + UDP-alpha-D-glucose = (20S)-ginsenoside Rd + UDP + H(+); (20S)-ginsenoside Rh2 + UDP-alpha-D-glucose = (20S)-ginsenoside F2 + UDP + H(+); (20S)-protopanaxatriol + UDP-alpha-D-glucose = (20S)-ginsenoside F1 + UDP + H(+); dammarenediol-II + UDP-alpha-D-glucose = (20S)-20-O-(beta-D-glucosyl)-3-hydroxydammarene + UDP + H(+)
- UDP-glycosyltransferase 100 (EC 2.4.1.367), 1 protein: (20S)-protopanaxadiol + UDP-alpha-D-glucose = (20S)-ginsenoside C-K + UDP + H(+); (20S)-protopanaxatriol + UDP-alpha-D-glucose = (20S)-ginsenoside Rh1 + UDP + H(+); (20S)-ginsenoside F1 + UDP-alpha-D-glucose = (20S)-ginsenoside Rg1 + UDP + H(+)
- UDP-glycosyltransferase 101 (EC 2.4.1.363, 2.4.1.366), 1 protein: (20S)-protopanaxadiol + UDP-alpha-D-glucose = (20S)-ginsenoside C-K + UDP + H(+); (20S)-ginsenoside Rg3 + UDP-alpha-D-glucose = (20S)-ginsenoside Rd + UDP + H(+); (20S)-protopanaxatriol + UDP-alpha-D-glucose = (20S)-ginsenoside F1 + UDP + H(+); (20S)-ginsenoside F1 + UDP-alpha-D-glucose = (20S)-ginsenoside Rg1 + UDP + H(+)
- UDP-glucosyltransferase 102 (EC 2.4.1.-), 1 protein
- UDP-glucosyltransferase 103 (EC 2.4.1.366), 1 protein: (20S)-ginsenoside F1 + UDP-alpha-D-glucose = (20S)-ginsenoside Rg1 + UDP + H(+)
- UDP-glucosyltransferase 29 (EC 2.4.1.365), 1 protein: (20S)-ginsenoside F2 + UDP-alpha-D-glucose = (20S)-ginsenoside Rd + UDP + H(+); (20S)-ginsenoside Rh2 + UDP-alpha-D-glucose = (20S)-ginsenoside Rg3 + UDP + H(+)
- UDP-glucosyltransferase 45 (EC 2.4.1.-), 1 protein: (20S)-protopanaxadiol + UDP-alpha-D-glucose = (20S)-ginsenoside Rh2 + UDP + H(+)
- UDP-glycosyltransferase 71A27 (EC 2.4.1.363), 1 protein: (20S)-protopanaxadiol + UDP-alpha-D-glucose = (20S)-ginsenoside C-K + UDP + H(+)
- UDP-glucosyltransferase 74AE2 (EC 2.4.1.364), 1 protein: (20S)-ginsenoside C-K + UDP-alpha-D-glucose = (20S)-ginsenoside F2 + UDP + H(+); (20S)-protopanaxadiol + UDP-alpha-D-glucose = (20S)-ginsenoside Rh2 + UDP + H(+)
- Beta-amyrin synthase (EC 5.4.99.39), 1 protein: (S)-2,3-epoxysqualene = beta-amyrin
- Alpha-barbatene synthase (EC 4.2.3.69, 4.2.3.55, 4.2.3.47, 4.2.3.95, 4.2.3.65, 4.2.3.78, 4.2.3.123, 4.2.3.79), 1 protein: (2E,6E)-farnesyl diphosphate = (+)-alpha-barbatene + diphosphate; (2E,6E)-farnesyl diphosphate = (+)-thujopsene + diphosphate; (2E,6E)-farnesyl diphosphate = (+)-beta-chamigrene + diphosphate; (2E,6E)-farnesyl diphosphate = (+)-beta-barbatene + diphosphate; (2E,6E)-farnesyl diphosphate = beta-sesquiphellandrene + diphosphate; (2E,6E)-farnesyl diphosphate = (S)-beta-bisabolene + diphosphate; (2E,6E)-farnesyl diphosphate = (-)-alpha-cuprenene + diphosphate; (2E,6E)-farnesyl diphosphate = alpha-zingiberene + diphosphate; (2E,6E)-farnesyl diphosphate = beta-acoradiene + diphosphate; (2E,6E)-farnesyl diphosphate = (E)-beta-farnesene + diphosphate
- Ent-kaur-16-ene synthase, chloroplastic (EC 4.2.3.19), 1 protein: ent-copalyl diphosphate = ent-kaur-16-ene + diphosphate
- (E,E)-geranyllinalool synthase (EC 4.2.3.144), 1 protein: (2E,6E,10E)-geranylgeranyl diphosphate + H2O = (6E,10E)-geranyllinalool + diphosphate
- Terpenoid synthase 1 (EC 4.2.3.-), 1 protein
- (E)-beta-ocimene synthase, chloroplastic (EC 4.2.3.-, 4.2.3.46), 1 protein: (2E,6E)-farnesyl diphosphate = (3E,6E)-alpha-farnesene + diphosphate
- Terpenoid synthase 3, chloroplastic (EC 4.2.3.106, 4.2.3.46), 1 protein: (2E,6E)-farnesyl diphosphate = (3E,6E)-alpha-farnesene + diphosphate; (2E)-geranyl diphosphate = (E)-beta-ocimene + diphosphate
- Putative terpenoid synthase 5 (EC 4.2.3.-), 1 protein
- Dolabella-3,7-dien-18-ol synthase TPS06 (EC 4.2.3.167), 1 protein: (2E,6E,10E)-geranylgeranyl diphosphate + H2O = (3E,7E)-dolabella-3,7-dien-18-ol + diphosphate
- Putative terpenoid synthase 7 (EC 4.2.3.-), 1 protein
- Terpenoid synthase 8 (EC 4.2.3.195), 1 protein: (2E,6E,10E)-geranylgeranyl diphosphate = rhizathalene A + diphosphate
- Terpenoid synthase 9 (EC 4.2.3.-), 1 protein
- Tricyclene synthase, chloroplastic (EC 4.2.3.105, 4.2.3.106, 4.2.3.15), 1 protein: (2E)-geranyl diphosphate = beta-myrcene + diphosphate; (2E)-geranyl diphosphate = tricyclene + diphosphate; (2E)-geranyl diphosphate = (E)-beta-ocimene + diphosphate
- (Z)-gamma-bisabolene synthase 1 (EC 4.2.3.40), 1 protein: (2E,6E)-farnesyl diphosphate = (Z)-gamma-bisabolene + diphosphate
- (Z)-gamma-bisabolene synthase 2 (EC 4.2.3.40), 1 protein: (2E,6E)-farnesyl diphosphate = (Z)-gamma-bisabolene + diphosphate
- Terpenoid synthase 15 (EC 4.2.3.-), 1 protein
- Putative terpenoid synthase 16 (EC 4.2.3.-), 1 protein
- Terpenoid synthase 17 (EC 4.2.3.-), 1 protein
- Terpenoid synthase 18 (EC 4.2.3.-), 1 protein
- Terpenoid synthase 19 (EC 4.2.3.-), 1 protein
- Bifunctional dolabella-3,7-dien-18-ol synthase/dolathalia-3,7,11-triene synthase TPS20, chloroplastic (EC 4.2.3.167, 4.2.3.168), 1 protein: (2E,6E,10E)-geranylgeranyl diphosphate + H2O = (3E,7E)-dolabella-3,7-dien-18-ol + diphosphate; (2E,6E,10E)-geranylgeranyl diphosphate = (3E,7E)-dolathalia-3,7,11-triene + diphosphate
- Alpha-humulene/(-)-(E)-beta-caryophyllene synthase (EC 4.2.3.-, 4.2.3.57, 4.2.3.133, 4.2.3.104), 1 protein: (2E,6E)-farnesyl diphosphate = (-)-(E)-beta-caryophyllene + diphosphate; (2E,6E)-farnesyl diphosphate = alpha-copaene + diphosphate; (2E,6E)-farnesyl diphosphate = alpha-humulene + diphosphate; (2E,6E)-farnesyl diphosphate = (1S,2S,4R)-beta-elemene + diphosphate
- Terpenoid synthase 22 (EC 4.2.3.-), 1 protein
- 1,8-cineole synthase 2, chloroplastic (EC 4.2.3.108), 1 protein: (2E)-geranyl diphosphate + H2O = 1,8-cineole + diphosphate
- Beta-myrcene/(E)-beta-ocimene synthase 2, chloroplastic (EC 4.2.3.15), 1 protein: (2E)-geranyl diphosphate = beta-myrcene + diphosphate
- Terpenoid synthase 25 (EC 4.2.3.-), 1 protein
- Terpenoid synthase 26 (EC 4.2.3.-), 1 protein
- 1,8-cineole synthase 1, chloroplastic (EC 4.2.3.108), 1 protein: (2E)-geranyl diphosphate + H2O = 1,8-cineole + diphosphate
- Terpenoid synthase 28 (EC 4.2.3.-), 1 protein
- Terpenoid synthase 29 (EC 4.2.3.-), 1 protein
- Terpenoid synthase 30 (EC 4.2.3.-), 1 protein
- (-)-beta-caryophyllene synthase ((2E,6E)-farnesyl diphosphate cyclizing) (EC 4.2.3.57), 1 protein: (2E,6E)-farnesyl diphosphate = (-)-(E)-beta-caryophyllene + diphosphate
- Cytochrome P450 71D178 (EC 1.14.14.-, 1.14.14.51), 1 protein: (4S)-limonene + reduced [NADPH--hemoprotein reductase] + O2 = (1S,5R)-carveol + oxidized [NADPH--hemoprotein reductase] + H2O + H(+); gamma-terpinene + 2 reduced [NADPH--hemoprotein reductase] + 2 O2 = carvacrol + 2 oxidized [NADPH--hemoprotein reductase] + 3 H2O + 2 H(+); gamma-terpinene + 2 reduced [NADPH--hemoprotein reductase] + 2 O2 = thymol + 2 oxidized [NADPH--hemoprotein reductase] + 3 H2O + 2 H(+); (4R)-limonene + reduced [NADPH--hemoprotein reductase] + O2 = (1R,6S)-isopiperitenol + oxidized [NADPH--hemoprotein reductase] + H2O + H(+)
- Gamma-terpinene synthase, chloroplastic (EC 4.2.3.114, 4.2.3.115), 1 protein: (2E)-geranyl diphosphate = gamma-terpinene + diphosphate; (2E)-geranyl diphosphate = alpha-terpinene + diphosphate
- Bicyclo-germacrene synthase (EC 4.2.3.100, 4.2.3.-, 3.1.7.11, 4.2.3.20, 4.2.3.113), 1 protein: (2E,6E)-farnesyl diphosphate = bicyclogermacrene + diphosphate; (2E)-geranyl diphosphate = terpinolene + diphosphate; (2E)-geranyl diphosphate = (4R)-limonene + diphosphate; (2E)-geranyl diphosphate + H2O = (2E)-geraniol + diphosphate; (2E,6E)-farnesyl diphosphate = allo-aromadendrene + diphosphate
- Borneol dehydrogenase, mitochondrial (EC 1.1.1.-), 1 protein: borneol + NAD(+) = camphor + NADH + H(+)
- Bonnadiene synthase (EC 4.2.3.223), 1 protein: (2E,6E,10E)-geranylgeranyl diphosphate = bonnadiene + diphosphate
- Phomopsene synthase (EC 4.2.3.222, 4.2.3.224), 1 protein: (2E,6E,10E)-geranylgeranyl diphosphate = phomopsene + diphosphate; (2E,6E,10E)-geranylgeranyl diphosphate = allokutznerene + diphosphate
- Alpha-ketoglutarate-dependent dioxygenase btcD (EC 1.14.11.-), 1 protein
- Melianol synthase CYP71BQ17 (EC 1.14.14.-), 1 protein: dihydroniloticin + 2 reduced [NADPH--hemoprotein reductase] + 2 O2 = melianol + 2 oxidized [NADPH--hemoprotein reductase] + 3 H2O + 2 H(+)
- Dihydroniloticin synthase CYP71CD4 (EC 1.14.14.-), 1 protein: tirucalla-7,24-dien-3beta-ol + 2 reduced [NADPH--hemoprotein reductase] + 2 O2 = dihydroniloticin + 2 oxidized [NADPH--hemoprotein reductase] + 2 H2O + 2 H(+)
- 7,8-epoxymelianol synthase CYP88A154 (EC 1.14.14.-), 1 protein: melianol + reduced [NADPH--hemoprotein reductase] + O2 = 7,8-epoxymelianol + oxidized [NADPH--hemoprotein reductase] + H2O + H(+)
- Isomeliandiol synthase ISM1 (EC 5.3.3.-), 1 protein: 7,8-epoxymelianol = isomeliandiol
- Protoglabretal synthase ISM2 (EC 5.3.3.-), 1 protein: 7,8-epoxymelianol = protoglabretal
- Tirucalla-7,24-dien-3beta-ol synthase OSC2 (EC 5.4.99.56), 1 protein: (S)-2,3-epoxysqualene = tirucalla-7,24-dien-3beta-ol
- Parthenolide synthase (EC 1.14.14.-), 1 protein: (+)-costunolide + reduced [NADPH--hemoprotein reductase] + O2 = parthenolide + oxidized [NADPH--hemoprotein reductase] + H2O + H(+)
- 3-beta-hydroxylase (EC 1.14.14.-), 1 protein: (+)-costunolide + reduced [NADPH--hemoprotein reductase] + O2 = 3beta-hydroxycostunolide + oxidized [NADPH--hemoprotein reductase] + H2O + H(+); parthenolide + reduced [NADPH--hemoprotein reductase] + O2 = 3beta-hydroxyparthenolide + oxidized [NADPH--hemoprotein reductase] + H2O + H(+)

Pathway: terpenoid biosynthesis (secondary metabolite biosynthesis). (part 2 of 4)
